L-citrulline (Homo sapiens): relations recorded in Recon X
The pairs below are inferred automatically from reactions and complexes. Any citations are for those, not for the pair itself.

L-citrulline is produced from L-argininium(1+) [PMID 7515853, 11125020]; N(5)-[(Z)-amino(hydroxyimino)methyl]ornithine [PMID 7515853, 7545544, 7558036, 11125020]; carbamoyl phosphate(2-) [PMID 6372096, 12538786]; ornithine [PMID 6372096, 12538786].
L-citrulline is used to produce (N(omega)-L-arginino)succinate(1-); L-argininium(1+) [PMID 7515853, 11125020]; N(5)-[(Z)-amino(hydroxyimino)methyl]ornithine [PMID 7515853, 11125020]; adenosine 5'-monophosphate.
L-citrulline reacts with L-aspartate(1-); nitric oxide [PMID 7515853, 11125020].